One subsystem of iIS312, a genome-scale metabolic model of Trypanosoma cruzi Dm28c: 18 reactions and 1 gene.

1. Succinate transport via proton symport
   H+ [extracellular space] + Succinate [extracellular space] ⇌ H+ [cytosol] + Succinate [cytosol]
   MetaNetX MNXR104622

2. Glucosetransport(uniport)
   B DASH D DASH glucose c [extracellular space] → B DASH D DASH glucose c [cytosol]

3. L-proline transport via ABC system
   ATP C10H12N5O13P3 [cytosol] + H2O [cytosol] + L-Proline [extracellular space] → ADP C10H12N5O10P2 [cytosol] + H+ [cytosol] + Phosphate [cytosol] + L-Proline [cytosol]
   Rhea 29816, 29817; MetaNetX MNXR103210

4. Glycerol transport via channel
   Glycerol [cytosol] ⇌ Glycerol [extracellular space]
   Rhea 29676, 29678; MetaNetX MNXR100343

5. Ammonia reversible transport
   Ammonium [extracellular space] ⇌ Ammonium [cytosol]
   Rhea 28749, 28748; MetaNetX MNXR101950

6. O2 transport  diffusion
   O2 [extracellular space] ⇌ O2 [cytosol]
   MetaNetX MNXR102090

7. L proline reversible transport via proton symport
   H+ [extracellular space] + L-Proline [extracellular space] → H+ [cytosol] + L-Proline [cytosol]
   Rhea 28963, 28964; MetaNetX MNXR103211

8. Glycinetransport viafacilitatediffusion
   Glycine [extracellular space] ⇌ Glycine [cytosol]

9. Acetate transporter
   Acetate [extracellular space] ⇌ Acetate [cytosol]
   Rhea 27817, 27814; MetaNetX MNXR95431

10. L threonine reversible transport via proton symport
   H+ [extracellular space] + L-Threonine [extracellular space] → H+ [cytosol] + L-Threonine [cytosol]
   Rhea 28886, 28885; MetaNetX MNXR104850

11. Glucosetransport(uniport)
   A DASH D DASH glucose c [extracellular space] → A DASH D DASH glucose c [cytosol]

12. L aspartate reversible transport via proton symport
   L-Aspartate [extracellular space] + H+ [extracellular space] → L-Aspartate [cytosol] + H+ [cytosol]
   MetaNetX MNXR96106

13. CO2 transporter via diffusion
   CO2 [extracellular space] ⇌ CO2 [cytosol]
   MetaNetX MNXR96810

14. Transport of Alanine via Pat4
   L-Alanine [extracellular space] ⇌ L-Alanine [cytosol]

15. L glutamate transport via proton symport  reversible
   L-Glutamate [extracellular space] + H+ [extracellular space] → L-Glutamate [cytosol] + H+ [cytosol]
   MetaNetX MNXR100300

16. H2O transport via diffusion
   H2O [extracellular space] ⇌ H2O [cytosol]
   Rhea 29668, 29669; MetaNetX MNXR98641

17. ATPase  cytosolic, EC 3.6.1.5, 3.6.3.34, 3.6.3.20, 3.6.3.53, 3.6.3.8, 3.6.3.32, 3.6.4.12, 3.6.3.48, 3.6.3.40, 3.6.3.9, 3.6.3.23, 3.6.3.22, 3.6.3.54, 3.6.3.1, 3.6.1.8, 3.6.3.29, 3.6.3.17, 3.6.3.50, 3.6.3.39, 3.6.3.19, 3.6.3.4, 3.6.3.35, 3.6.3.16, 3.6.4.4, 3.6.3.37, 3.6.4.8, 3.6.3.31, 3.6.3.6, 3.6.4.5, 3.6.3.52, 3.6.3.2, 3.6.3.14, 3.6.3.51, 3.6.3.25, 3.6.3.38, 3.6.3.33, 3.6.3.43, 3.6.4.10, 3.6.4.13, 3.6.3.3, 3.6.3.10, 3.6.3.24, 3.6.3.44, 3.6.3.15, 3.6.3.5, 3.6.1.3, 3.6.1.15, 3.6.4.2, 3.6.4.3, 3.6.3.42, 3.6.3.11, 3.6.3.28, 3.6.3.30, 3.6.4.1, 3.6.4.11, 3.6.3.47, 3.6.4.6, 3.6.3.36, 3.6.3.21, 3.6.3.12, 3.6.3.18, 3.6.3.26, 3.6.3.27, 3.6.3.7, 3.6.4.9, 3.6.4.7, 3.6.3.46, 3.6.3.41, 3.6.3.49
   ATP C10H12N5O13P3 [cytosol] + H2O [cytosol] → ADP C10H12N5O10P2 [cytosol] + H+ [extracellular space] + Phosphate [cytosol]
   Genes: TCDM_05654
   Rhea 13066, 13065; KEGG R00086; MetaNetX MNXR96131

18. Phosphate reversible transport via symport
   H+ [extracellular space] + Phosphate [extracellular space] ⇌ H+ [cytosol] + Phosphate [cytosol]
   Rhea 29939, 29941; MetaNetX MNXR102872

Subsystem: Transport, Extracellular